Candidate Homo sapiens genes, from OCR of the figure and alias matching: BRAF, CDK6, CDK4, CDKN2A, DNMT3A, DNMT3B, PRC1, HDAC1, MTOR

Caption: Epigenetic regulators as central components in melanoma signaling. (A) Epigenetic networks. Chromatin modifications are integral to gene regulation at the transcriptional level and are guided by lncRNAs acting as specific sequence identifiers or scaffolds. PRC and trithorax complexes respectively suppress (red) and induce (green) gene expression. Chromatin-modifying enzymes are also regulated by miRNA. DNA methylation and demethylation are late events in DNA modification. In the cytoplasm, lncRNAs can regulate gene expression by acting as decoys or by undefined mechanisms involving ribosome interaction. miRNAs also act as key regulatory molecules in the cytoplasm. Each of these transcripts can be regulated through epigenetic events and contributes to feedback regulatory loops. (B) Example of an epigenetic intertwine in the melanoma signaling pathway. The lncRNA ANRIL may be a transcriptional target of oncogenic receptor tyrosine kinase-NRAS-BRAF signaling. ANRIL may recruit PRC2 and PCR1 to reduce the expression of tumor suppressor miR-449a and miR-99a. Other miRNAs counteract the actions of PRC2-associated EZH2 (miR-101) and DNMT3 (miR-29), and of PRC1-associated BMI1 (miR-200c). EZH2 and miR-31 engage in mutual suppression.
Paper: Epigenetic regulation in human melanoma: past and future. Debina Sarkar, et al. Epigenetics. 2015 Feb;10(2):103-121. PMC4622872, Figure 3
Pathway figure: Epigenetic regulators as central components in melanoma signaling
